Curated chemical-gene interactions, Comparative Toxicogenomics Database (part 9 of 37)
Organism: Rattus norvegicus

The compound results in decreased expression of protein:
- Acat2l1, Acly, Acox3, Acta2, Actb, Actbl2, Ahsa1, Aldh16a1, Aldh1b1, Aldh2, Aldh4a1, Aldob, Amy2a3, Antxr2, Apob, Asah1, Ass1, Atat1, Atp5mj, Bhmt, C1h11orf58, Calr, Cdh7, Chdh, Cluh, Cmbl, Copb1, Coro7, Cps1, Cth, Ctu2, Cwc25, Cyp8b1, mt-Cytb, Dbi, Decr1, Echdc2, Echs1, Ehd4, Ehhadh, Eif3i, Erp44, F2, Fabp1, Fabp5, Fah, Fasn, Fdps, Fga, Fgb, Fh, Fmo5, Frem1, Fth1, Ftl1, Fubp1, Galm, Gatd3a, Gcshl1, Ggcx, Glud1, Gnmt, Grb10, Gsta5, Gstm1, Gstm7, H1f2, H1f4, H2ac1, Hal, Hba-a2, Hbb-b1, Hbb-bs, Hist1h2bq, H2ac20, Hmgb2l2, Hnrnpa0, Hnrnpab, Hnrnph1, Hnrnpul2, Hpd, Hspd1, Idh1, Il1rapl2, Ilk, Ipo7, Kng1, Kng2, Kng2l1, Krt18, Krt8, Lactb2, Lap3, Ldhb, Lgals2, Med23, Mipep, Mrps5, Mt1a, Mt2, Mycbpap, Ndufb9, Nipsnap1, Nit2, Nucb1, Otc, P4hb, Pah, Paics, Pbld1, Pc, Pdia3, Pdia5, Pgam1, Pgrmc1, Phyh, Pmpca, Ppia, Ppp4r3a, Prg2, R3hdm2, Rack1, Rbp2, Rida, Rpl12, Rpl18, Rpl19, Rpl27a, Rpl3, Rps12, Rps14-ps7, Rps3, Rps7, S100a8, S100a9, Sds, Sec23a, Serbp1, Sh3glb1, Siva1, Slc25a15, Slc27a2, Speg, Srm, Srsf7, Ssr1, Stat6, Thrap3, Tkt, Tmem205 (PMID 32145629)
- Tpt1, Tst, Ttr, Ubap2l, Ubr5, Uqcrc2, Uqcrfs1 (PMID 32145629)
- A1bg, Akr1b1, Atp5f1d, Des, Fgg, Hnrnpk, Hsp90b1, Sh3bgrl3, Sparc, Tgfb1, Tpm2, Tuba1c, Vim (PMID 20219716)
- Akap9, Ccn2, Cyfip2, Fmnl1, Hbb-b1, Hic2, Itga6, Smc3, Ssh2, Xdh, Zfp608 (PMID 24552547)
- Cnp, Mag, Mbp, Olig1, Pdgfra, Plp1 (PMID 25084756)
- Ahcy, G6pd, Selenbp1, Tgm2, Tubb4b (PMID 22649256)
- Azgp1, Lipe, Nfkbia, Tsc1, Tsc2 (PMID 31551937)
- Ctnnb1, F11r, Itgb1, Src, Tjp1 (PMID 19497385)
- Ins1, Insr, Irs1, Pik3r1, Slc2a2 (PMID 22142692)
- Arrb2, Rab13, Rab8a, Stxbp3 (PMID 28739533)
- Bdnf, Creb1, Mapk1, Ntrk2 (PMID 32153214)
- Chrna4, Mettl16, Wtap, Ythdf2 (PMID 37495067)
- Cyp1b1, Cyp2a1, Ephx1, Por (PMID 24752506)
- Dlgap1, Gria1, Ppp1r9b, Syp (PMID 24820113)
- Hmox1, Il1b, Il6, Tnf (PMID 31091348)
- Ccnd1, Nes, Rac1 (PMID 32714078)
- Cdh2, Gja1, Ocln (PMID 15082077)
- Dnmt1, Dnmt3a, Gdnf (PMID 36864339)
- Esrra, Esrrg, Ppargc1a (PMID 24105817)
- Grin1, Grin2a, Grin2b (PMID 20821433)
- Gsr, Hsd17b1, Hsd3b1 (PMID 35465754)
- Abat, Slc6a1 (PMID 37926988)
- Acp3, Ar (PMID 12810577)
- Adipoq, Adipor2 (PMID 24472609)
- Amh, Insl3 (PMID 30557795)
- Bcl2, Th (PMID 16909604)
- Casp9, Parp1 (PMID 27189055)
- Cdkn1a, Pten (PMID 24884420)
- Cox4i1, Ptgs2 (PMID 38006930)
- Cyp11a1, Star (PMID 20144698)
- Dlg4, Syn1 (PMID 32380187)
- Drd1, Prl (PMID 27494678)
- Fads1, Pparg (PMID 36835180)
- Gstp1, Nfe2l2 (PMID 27208089)
- Hoxa10, Pgr (PMID 21285323)
- Hsd17b3, Lhcgr (PMID 22302688)
- Irs2, Slc2a8 (PMID 22101236)
- Kl, Sod1 (PMID 37715411)
- Myh3, Tnnt1 (PMID 36328215)
- Nanog, Nos1 (PMID 24134786)
- Nefh, Slc16a1 (PMID 27364615)
- Nr4a1, Rela (PMID 33582411)
- Odf1, Tnp1 (PMID 23528252)
- Ppara, Ucp1 (PMID 34165232)
- Prl3b1, Prl3d4 (PMID 16323634)
- Srd5a1, Srd5a2 (PMID 23405234)
- Acox1 (PMID 36597173)
- Adamts5 (PMID 28285737)
- Alb (PMID 30057697)
- Aldh1a1 (PMID 31129395)
- Atp1a1 (PMID 36206637)
- Becn1 (PMID 27296223)
- C3 (PMID 26788107)
- Casp3 (PMID 24464975)
- Cat (PMID 32339907)
- Cav1 (PMID 27174447)
- Cdh1 (PMID 29323181)
- mt-Co1 (PMID 30194976)
- Cpt1a (PMID 36137816)
- Csn2 (PMID 22349186)
- Cyp17a1 (PMID 14605012)
- Cyp19a1 (PMID 22285353)
- Dsg2 (PMID 20921394)
- Dvl1 (PMID 25963729)
- Eif4ebp1 (PMID 35567931)
- Esr1 (PMID 11896564)
- Esr2 (PMID 15548368)
- Fkbp5 (PMID 26427651)
- Foxa1 (PMID 29643838)
- Fshb (PMID 19837096)
- Gria2 (PMID 38160929)
- Hdac3 (PMID 34838597)
- Il10 (PMID 27925325)
- Kiss1 (PMID 19442818)
- Lhb (PMID 19479018)
- Ncoa1 (PMID 19379760)
- Ncoa3 (PMID 21513798)
- Pcsk9 (PMID 32429515)
- Pnpla2 (PMID 27806752)
- Rhoa (PMID 24231043)
- Sirt1 (PMID 35887390)
- Sirt3 (PMID 30641872)
- Slc17a7 (PMID 38043803)
- Slc2a1 (PMID 36291063)
- Slc2a4 (PMID 27836638)
- Sox9 (PMID 34973380)
- Srd5a3 (PMID 26186136)
- Tf (PMID 21574817)
- Il5 (PMID 31369804)
- Ugt2b1 (PMID 12230427)
- Wnt3 (PMID 25381574)
- Wnt7a (PMID 26898831)

The compound affects the methylation of promoter:
- Abcc2, Agtpbp1, Aifm2, Baalc, Bhmt2, Cacnb2, Cacybp, Ccdc146, Cd52, Cdc40, Cdyl2, Chst14, Clk2, Cox8c, Crygs, Ctif, Dazl, Dgkg, Dmgdh, Dnali1, Dnase2b, Uox, Drd1, Fabp9, Fam229b, Farp1, Foxa2, Foxn4, Galnt2, Garin3, Gjb4, Gjb5, Gpr87, Hebp1, Jkampl, Katnb1, Krt20, Krt25, Laptm5, Mab21l2, Mrpl34, Mrps10, Mrps33, Ms4a4c, Naglt1, Ncr3, Nif3l1, Nos1, Ns5atp4-ps3, Nsl1, Ntn4, Oasl, Or8s10, Or8s16, Osr2, Oxgr1, Pacsin1, Pde9a, Pnlip, Popdc1, Pou2af1, Ppil3, Prf1, Prkg2, Prss39, RGD1564712, Rhoxl, Rps6ka1, Sap18, Sirt4, Slc38a4, Slc39a2, Snip1, Sox2, Syt2, Taar9, Tacstd2, Tarbp2, Tat, Tbx2, Tbx4, Tube1, Unc13a, Usp18, Zfp64 (PMID 27415467)
- Gdnf (PMID 36864339)

The compound results in decreased methylation of gene:
- Aamdc, Aoc1, Ankzf1, Aqp11, Arpc2, B3gnt6, B4galt6, Canx, Capn5, Cdk5r2, Chpf, Cnot9, Cnppd1, Cxcr1, Dnajb2, Doxl1, Doxl2, Dsn1, Adgre4, Epha4, Epn1, Evpl, Fchsd2, Galr2, Gimap1, Gimap4, Gimap5, Gimap6, Gimap7, Gimap9, Gpbar1, Ino80c, Magi1, Maml1, Mapre3, Mep1b, Myo7a, Ndrg3, Nhej1, Omp, Pak1, Phf19, Plcd4, Pnkd, Prkag3, Prom2, Psmd5, Rbak, Rnf125, Rnf138, Rufy1, Sbk2, Slc23a3, Snrpe, Snx24, Spdye4, Srp68, Stard10, Stk16, Svs1, Tmem176a, Tmem176b, Tnrc18, Tns1, Traf1, Trappc8, Ttr, Vom2r37, Vom2r38, Zfand2b, Zfp24, Zfp521, Zfp524, Zfp579 (PMID 28505145)
- Pdx1, Pparg (PMID 32701268)
- H19 (PMID 23653003)
- Pde4d (PMID 16740699)
- Pnpla2 (PMID 35504408)

The compound affects the expression of protein:
- Acox1, Anxa4, Apoe, Bhmt2, C3, Cnbp, Col28a1, Coro1a, Cox6a1, Cpt2, Ctnnbl1, Ech1, Echdc3, Eef1a1, Eef2, Ephx1, Epx, Gapdh, Gckr, Glyatl1, Gys2, Hrg, Lrpap1, Lrpprc, Nedd4, Nop56, Pfkl, Pipox, Pitrm1, Prodh2, Pspc1, Rab10, Rrbp1, Sfpq, Srd5a1, Srsf4, Ttc38, Uox, Vdac1, Wapl (PMID 32145629)
- Sparc, Vim (PMID 20219716)
- Ar (PMID 26658420)
- Creb1 (PMID 39617347)
- Esr1 (PMID 20951796)
- Grin2b (PMID 32629208)
- Ncor2 (PMID 21513798)
- Nr3c1 (PMID 24323913)
- Oxtr (PMID 31251963)
- Pten (PMID 27296223)
- Ptgs2 (PMID 32753632)
- Th (PMID 16427766)

The compound analog results in decreased expression of protein:
- Cat, Cyp11a1, Cyp17a1, Gpx4, Hmox1, Hsd11b1, Hsd17b3, Insl3, Keap1, Nfe2l2, Nr5a1, Scarb1, Slc7a11, Sod1, Sod2, Sqstm1, Star, Tp53 (PMID 35427877)
- Ar, Ppargc1a, Sirt1 (PMID 35810996)
- Esr1, Hsd3b1, Lhcgr (PMID 36214340)

The compound results in increased phosphorylation of protein:
- Akt1, Creb1, Mapk8, Mapk9 (PMID 20096755)
- Mapk1, Mapk3 (PMID 16123166)
- Atm (PMID 27208089)
- Bad (PMID 24884420)
- Chek2 (PMID 23788033)
- Crtc2 (PMID 36137816)
- Dnm1l (PMID 30641872)
- Esr1 (PMID 32429515)
- Grin1 (PMID 21763338)
- Grin2b (PMID 20858508)
- H2ax (PMID 29128613)
- Irs1 (PMID 34973380)
- Jun (PMID 26209791)
- Mapt (PMID 37843801)
- Mtor (PMID 30228064)
- Nr3c1 (PMID 34165232)
- Pln (PMID 24140712)
- Ryr2 (PMID 28324061)
- Ulk1 (PMID 31551937)

The compound results in decreased phosphorylation of protein:
- Gria1, Grin1, Grin2a, Grin2b (PMID 37843661)
- Akt1, Gsk3b, Insr (PMID 25112833)
- Akt2, Akt3, Mtor (PMID 38006930)
- Bdnf, Creb1 (PMID 26827910)
- Eif4ebp1, Rps6kb1 (PMID 27296223)
- Lipe, Pik3r1 (PMID 34165232)
- Mapk1, Mapk3 (PMID 30496632)
- Hmgcr (PMID 32429515)
- Irs1 (PMID 28153594)
- Pten (PMID 30228064)
- Syn1 (PMID 20399245)

The compound analog results in decreased expression of mRNA:
- Cat, Cyp11a1, Cyp17a1, Hmox1, Hsd11b1, Hsd17b3, Insl3, Keap1, Nfe2l2, Nr5a1, Scarb1, Slc7a11, Sod1, Sod2, Sqstm1, Star, Tp53 (PMID 35427877)
- Esr1, Hsd3b1, Lhcgr (PMID 36214340)
- Ar (PMID 35810996)

The compound results in increased activity of protein:
- Ace, Ache, Ada, Maoa, Pde5a (PMID 32172062)
- Fos, Jun (PMID 22446810)
- Mapk1, Mapk3 (PMID 19497385)
- Acp3 (PMID 30526071)
- ALT (PMID 25112833)
- Atm (PMID 24085620)
- Bche (PMID 32810514)
- Casp3 (PMID 23788033)
- Casp8 (PMID 25454643)
- Casp9 (PMID 25461564)
- Cat (PMID 24472609)
- Esr1 (PMID 11750080)
- Esr2 (PMID 22166976)
- Gpt (PMID 26450347)

The compound results in decreased methylation of promoter:
- Creb3l4, Paqr4, Pitx3, Sox2, Tpd52 (PMID 28728135)
- Dusp18, Maz, Pitpnm2, Psmc1 (PMID 37611474)
- Hmgn5, Pde4d (PMID 22109888)
- Cpt1a (PMID 25748669)
- Csn2 (PMID 27697584)
- Grin2b (PMID 30054528)
- Lalba (PMID 24988533)
- Scgb2a1 (PMID 25612011)
- SRC2 (PMID 39933604)

The compound results in decreased activity of protein:
- Cat, Gsr (PMID 12767684)
- Cyp17a1, Hsd17b3 (PMID 21925253)
- Hsd11b1, Hsd11b2 (PMID 23069880)
- Ace (PMID 32153214)
- G6pd (PMID 35465754)
- Glul (PMID 34434659)
- Gpx1 (PMID 33847390)
- P4hb (PMID 16617682)
- Slc5a5 (PMID 26827900)
- Sod1 (PMID 35567931)
- Tpo (PMID 30352396)

The compound results in increased secretion of protein:
- Crp, Il6 (PMID 33847390)
- Adipoq (PMID 31697385)
- Bglap (PMID 36779543)
- Gh1 (PMID 19463694)
- Ins1 (PMID 15778011)
- Lhb (PMID 30228064)
- Prl (PMID 10652244)
- Tshb (PMID 29305326)

The compound affects the localization of protein:
- Esr1, Esr2, Slc6a3 (PMID 19479021)
- Aifm1 (PMID 25461564)
- Creb1 (PMID 20096755)
- Ctnnb1 (PMID 25381574)
- Map1lc3b (PMID 38006930)
- Mapk3 (PMID 19497385)

The compound analog results in increased expression of mRNA:
- Cdk2, Cdk4, Cyp11a1, Insl3, Star (PMID 36214340)
- Casp3, Casp8, Casp9 (PMID 33582552)

The compound results in increased methylation of promoter:
- Esr1, Esr2 (PMID 21827818)
- Myc, Rassf1 (PMID 32636712)
- Bdnf (PMID 30001178)
- Gck (PMID 23748860)
- Hpcal1 (PMID 22109888)

The compound results in decreased secretion of protein:
- Fshb, Lhb (PMID 25575453)
- Cat (PMID 28959593)
- Gh1 (PMID 36779543)
- Lep (PMID 31697385)
- Shbg (PMID 31129395)

The compound analog results in increased expression of protein:
- Cdk2, Cdk4, Cyp11a1, Star (PMID 36214340)
- Fshb, Tgfb1 (PMID 33582552)

The compound binds to protein:
- Ar (PMID 14565775)
- Esr1 (PMID 11086226)
- Esr2 (PMID 15458795)
- P4hb (PMID 18515855)
- Pdia3 (PMID 21976707)

The compound results in increased expression of:
- Bax, Casp3 (PMID 35699857)
- Esr1, Esr2 (PMID 28928807)
- Scgb2a1 (PMID 27478869)

The compound affects the expression of:
- Enam, Klk4 (PMID 27352425)
- Esr1, Esr2 (PMID 21112483)
- Nos1 (PMID 24857958)

The compound affects the phosphorylation of protein:
- Akt1, Mapk1, Mapk3 (PMID 32450286)

The compound results in increased acetylation of protein:
- Akt1, Creb1 (PMID 31332466)
- Sod2 (PMID 30641872)

The compound results in increased expression of protein modified form:
- Casp3, Map1lc3b (PMID 27539358)
- App (PMID 35648353)

The compound affects the activity of protein:
- Mapk1, Mapk3 (PMID 19479018)
- Hmgcr (PMID 32429515)

The compound results in decreased expression of:
- Ar (PMID 28928807)
- Bcl2 (PMID 35699857)

The compound results in decreased cleavage of protein:
- Casp3, Parp1 (PMID 24884420)

The compound results in increased cleavage of protein:
- Casp3 (PMID 23328667)
- Parp1 (PMID 35567931)

The compound metabolite affects the expression of mRNA:
- Esr2, Fos (PMID 20435109)

The compound results in decreased susceptibility to protein:
- INS (PMID 36328215)
- Ngf (PMID 21871873)

The compound analog results in decreased phosphorylation of protein:
- Mapk1, Mapk3 (PMID 35810996)

The compound analog results in decreased activity of protein:
- Cat (PMID 33582552)

The compound results in decreased acetylation of protein:
- Cav1 (PMID 28067316)

The compound affects the methylation of enhancer:
- Csn2 (PMID 27697584)

The compound results in increased methylation of exon:
- Csn2 (PMID 27697584)

The compound affects the expression of mRNA alternative form:
- Esr1 (PMID 17592034)

The compound results in increased methylation of intron:
- Fkbp5 (PMID 26427651)

The compound affects the secretion of protein:
- Gnrh1 (PMID 19479018)

The compound affects the methylation of gene:
- Hnrnph1 (PMID 28505145)

The compound results in increased lipidation of protein:
- Map1lc3b (PMID 31551937)

The compound results in decreased expression of mRNA alternative form:
- Pou1f1 (PMID 16323634)

The compound results in decreased expression of protein alternative form:
- Ptma (PMID 10606005)

Interactions in context:
- [the compound co-treated with bisphenol F co-treated with bisphenol S] results in decreased expression of 1700001K19RIKL mRNA (PMID 36041667)
- [Fructose co-treated with the compound] results in decreased expression of A1BG protein (PMID 26930160)
- [the compound co-treated with bisphenol F co-treated with bisphenol S] results in decreased expression of AADACL4FM2 mRNA (PMID 36041667)
- [the compound co-treated with Estradiol] results in increased expression of AADAT mRNA (PMID 26496021)
- [the compound co-treated with Testosterone] results in increased expression of AADAT mRNA (PMID 26496021)
- [the compound co-treated with bisphenol F co-treated with bisphenol S] results in decreased expression of AARSD1 mRNA (PMID 36041667)
- [the compound co-treated with tributyltin] results in increased expression of AASDHPPT mRNA (PMID 31129395)
- [the compound co-treated with Estradiol] results in increased expression of AASS mRNA (PMID 26496021)
- [the compound co-treated with bisphenol F co-treated with bisphenol S] results in decreased expression of AATK mRNA (PMID 36041667)
- [the compound co-treated with enzacamene co-treated with octylmethoxycinnamate co-treated with butylparaben] results in increased expression of ABAT mRNA (PMID 25607892)
- Cholesterol inhibits the reaction [the compound results in decreased expression of ABCA1 mRNA] (PMID 28859904)
- [the compound co-treated with Estradiol] results in increased expression of ABCA3 mRNA (PMID 26496021)
- [the compound co-treated with bisphenol F co-treated with bisphenol S] results in decreased expression of ABCB8 mRNA (PMID 36041667)
- [the compound co-treated with bisphenol F co-treated with bisphenol S] results in decreased expression of ABCB9 mRNA (PMID 36041667)
- [the compound co-treated with Diethylhexyl Phthalate co-treated with Dibutyl Phthalate] affects the methylation of ABCC4 promoter (PMID 23359474)
- [the compound co-treated with Estradiol] results in decreased expression of ABCC4 mRNA (PMID 26496021)
- [the compound co-treated with Diethylhexyl Phthalate co-treated with Dibutyl Phthalate] affects the methylation of ABCC6 promoter (PMID 23359474)
- the compound results in decreased expression of and results in decreased activity of ABCG2 protein (PMID 24945792)
- [the compound co-treated with Estradiol] results in decreased expression of ABCG4 mRNA (PMID 26496021)
- [the compound co-treated with Testosterone] results in decreased expression of ABCG4 mRNA (PMID 26496021)
- [the compound co-treated with Estradiol] results in increased expression of ABCG5 mRNA (PMID 26496021)
- [the compound co-treated with Estradiol] results in increased expression of ABCG8 mRNA (PMID 26496021)
- [the compound co-treated with bisphenol F co-treated with bisphenol S] results in decreased expression of ABHD11 mRNA (PMID 36041667)
- [the compound co-treated with Testosterone] results in increased expression of ABHD13 mRNA (PMID 26496021)
- [the compound co-treated with bisphenol F co-treated with bisphenol S] results in increased expression of ABHD16A mRNA (PMID 36041667)
- [the compound co-treated with bisphenol F co-treated with bisphenol S] results in decreased expression of ABHD17A mRNA (PMID 36041667)
- [the compound co-treated with bisphenol F co-treated with bisphenol S] results in increased expression of ABHD17B mRNA (PMID 36041667)
- [the compound co-treated with Estradiol] results in increased expression of ABHD17B mRNA (PMID 26496021)
- [the compound co-treated with Testosterone] results in increased expression of ABHD6 mRNA (PMID 26496021)
- [the compound co-treated with bisphenol F co-treated with bisphenol S] results in increased expression of ABI1 mRNA (PMID 36041667)
- [the compound co-treated with bisphenol F co-treated with bisphenol S] results in increased expression of ACAA1A mRNA (PMID 36041667)
- [the compound co-treated with Estradiol] results in decreased expression of ACAA2 mRNA (PMID 26496021)
- [the compound co-treated with Testosterone] results in increased expression of ACAA2 mRNA (PMID 26496021)
- the compound promotes the reaction [Fructose results in increased expression of ACACA mRNA] (PMID 31661889)
- cyanidin-3-O-beta-glucopyranoside inhibits the reaction [the compound results in increased expression of ACACA mRNA] (PMID 36597173)
- Fructose promotes the reaction [the compound results in increased expression of ACACA mRNA] (PMID 31661889)
- lithospermate B inhibits the reaction [the compound results in increased expression of ACACA mRNA] (PMID 34165232)
- [the compound co-treated with Genistein] results in increased methylation of ACAD11 gene (PMID 28505145)
- [the compound co-treated with Estradiol] results in decreased expression of ACADM mRNA (PMID 26496021)
- [Fructose co-treated with the compound] results in decreased expression of ACADS protein (PMID 26930160)
- [Fructose co-treated with the compound] results in increased expression of ACADVL protein (PMID 26930160)
- [the compound co-treated with tributyltin] results in increased expression of ACAP2 mRNA (PMID 31129395)
- [the compound co-treated with bisphenol F co-treated with bisphenol S] results in increased expression of ACAP3 mRNA (PMID 36041667)
- [the compound co-treated with Diethylhexyl Phthalate co-treated with Dibutyl Phthalate] affects the methylation of ACAP3 promoter (PMID 23359474)
- [the compound co-treated with Estradiol] results in decreased expression of ACAT1 mRNA (PMID 26496021)
- [the compound co-treated with tributyltin] results in increased expression of ACAT1 mRNA (PMID 31129395)
- [the compound co-treated with tributyltin] results in decreased expression of ACAT2L1 mRNA (PMID 31129395)
- [the compound co-treated with bisphenol F co-treated with bisphenol S] results in decreased expression of ACBD4 mRNA (PMID 36041667)
- [the compound co-treated with bisphenol F co-treated with bisphenol S] results in increased expression of ACD mRNA (PMID 36041667)
- [the compound co-treated with Fructose] results in increased expression of ACE mRNA (PMID 27622962)
- the compound promotes the reaction [NG-Nitroarginine Methyl Ester results in increased activity of ACE protein] (PMID 32172062, 34797181, 38029875)
- Lycopene inhibits the reaction [the compound results in decreased activity of ACE protein] (PMID 32153214)
- naringin inhibits the reaction [the compound promotes the reaction [NG-Nitroarginine Methyl Ester results in increased activity of ACE protein]] (PMID 32172062)
- naringin inhibits the reaction [the compound results in increased activity of ACE protein] (PMID 32172062, 32810514)
- naringin inhibits the reaction [[NG-Nitroarginine Methyl Ester co-treated with the compound] results in increased activity of ACE protein] (PMID 32810514)
- naringin inhibits the reaction [NG-Nitroarginine Methyl Ester promotes the reaction [the compound results in increased activity of ACE protein]] (PMID 32172062)
- [NG-Nitroarginine Methyl Ester co-treated with the compound] results in increased activity of ACE protein (PMID 32810514)
- NG-Nitroarginine Methyl Ester promotes the reaction [the compound results in increased activity of ACE protein] (PMID 32172062)
- the compound promotes the reaction [NG-Nitroarginine Methyl Ester results in increased expression of ACHE protein] (PMID 32428650)
- naringin inhibits the reaction [the compound results in increased activity of ACHE protein] (PMID 32172062, 32810514)
- naringin inhibits the reaction [[NG-Nitroarginine Methyl Ester co-treated with the compound] results in increased activity of ACHE protein] (PMID 32172062, 32810514)
- naringin inhibits the reaction [[NG-Nitroarginine Methyl Ester co-treated with the compound] results in increased expression of ACHE protein] (PMID 32428650)
- [NG-Nitroarginine Methyl Ester co-treated with the compound co-treated with naringin] results in increased expression of ACHE protein (PMID 32428650)
- [NG-Nitroarginine Methyl Ester co-treated with the compound] results in increased activity of ACHE protein (PMID 32172062, 32810514)
- [NG-Nitroarginine Methyl Ester co-treated with the compound] results in increased expression of ACHE protein (PMID 32428650)
- NG-Nitroarginine Methyl Ester promotes the reaction [the compound results in increased expression of ACHE protein] (PMID 32428650)
- [the compound co-treated with Estradiol] results in decreased expression of ACO1 mRNA (PMID 26496021)
- [the compound co-treated with bisphenol F co-treated with bisphenol S] results in decreased expression of ACOT1 mRNA (PMID 36041667)
- [the compound co-treated with bisphenol F co-treated with bisphenol S] results in increased expression of ACOT4 mRNA (PMID 36041667)
- cyanidin-3-O-beta-glucopyranoside inhibits the reaction [the compound results in decreased expression of ACOX1 protein] (PMID 36597173)
- Wortmannin inhibits the reaction [the compound results in decreased expression of ACOX1 mRNA] (PMID 23399309)
- [the compound co-treated with Diethylhexyl Phthalate co-treated with Dibutyl Phthalate] affects the methylation of ACOXL promoter (PMID 23359474)
- [the compound co-treated with Testosterone] results in increased expression of ACP6 mRNA (PMID 26496021)
- [Fructose co-treated with the compound] results in increased expression of ACSF2 protein (PMID 26930160)
- [the compound co-treated with bisphenol F co-treated with bisphenol S] results in increased expression of ACSF3 mRNA (PMID 36041667)
- [the compound co-treated with Estradiol] results in decreased expression of ACSL4 mRNA (PMID 26496021)
- [the compound co-treated with Testosterone] results in increased expression of ACSL4 mRNA (PMID 26496021)
- [the compound co-treated with bisphenol F co-treated with bisphenol S] results in increased expression of ACSM5 mRNA (PMID 36041667)
- [the compound co-treated with Estradiol] results in increased expression of ACSS2 mRNA (PMID 26496021)
- [the compound co-treated with bisphenol F co-treated with bisphenol S] results in decreased expression of ACTA2 mRNA (PMID 36041667)
- [the compound co-treated with Dietary Fats] results in increased expression of ACTA2 mRNA (PMID 25112833)
- [the compound co-treated with Dietary Fats] results in increased expression of ACTA2 protein (PMID 25112833)
- the compound promotes the reaction [NG-Nitroarginine Methyl Ester results in increased expression of ACTA2 mRNA] (PMID 37718616)
- [the compound co-treated with Diethylhexyl Phthalate co-treated with Dibutyl Phthalate] affects the methylation of ACTG2 promoter (PMID 23359474)
- [the compound co-treated with Estradiol] results in decreased expression of ACTG2 mRNA (PMID 26496021)
- [the compound co-treated with Diethylhexyl Phthalate co-treated with Dibutyl Phthalate] affects the methylation of ACTL6A promoter (PMID 23359474)
- [the compound co-treated with enzacamene co-treated with octylmethoxycinnamate co-treated with butylparaben co-treated with Androgen Antagonists co-treated with Acetaminophen] results in decreased expression of ACTN1 mRNA (PMID 25607892)
- [the compound co-treated with Diethylhexyl Phthalate co-treated with Dibutyl Phthalate] affects the methylation of ACTN3 promoter (PMID 23359474)
- [the compound co-treated with bisphenol F co-treated with bisphenol S] results in decreased expression of ACTN4 mRNA (PMID 36041667)
- [the compound co-treated with bisphenol F co-treated with bisphenol S] results in increased expression of ACTR3B mRNA (PMID 36041667)
- [the compound co-treated with Estradiol] results in increased expression of ACTR6 mRNA (PMID 26496021)
- [the compound co-treated with Testosterone] results in decreased expression of ACYP1 mRNA (PMID 26496021)
- naringin inhibits the reaction [the compound results in increased activity of ADA protein] (PMID 32172062, 32428650, 32810514)
- naringin inhibits the reaction [[NG-Nitroarginine Methyl Ester co-treated with the compound] results in increased activity of ADA protein] (PMID 32172062, 32428650, 32810514)
- [NG-Nitroarginine Methyl Ester co-treated with the compound] results in increased activity of ADA protein (PMID 32172062, 32428650, 32810514)
- [the compound co-treated with bisphenol F co-treated with bisphenol S] results in decreased expression of ADAM11 mRNA (PMID 36041667)
- [the compound co-treated with bisphenol F co-treated with bisphenol S] results in decreased expression of ADAM15 mRNA (PMID 36041667)
- [the compound co-treated with enzacamene co-treated with octylmethoxycinnamate co-treated with butylparaben co-treated with Androgen Antagonists co-treated with Acetaminophen] results in decreased expression of ADAM17 mRNA (PMID 25607892)
- [the compound co-treated with enzacamene co-treated with octylmethoxycinnamate co-treated with butylparaben] results in increased expression of ADAM17 mRNA (PMID 25607892)
- [the compound co-treated with Estradiol] results in increased expression of ADAM28 mRNA (PMID 26496021)
- [the compound co-treated with Estradiol] results in increased expression of ADAM30 mRNA (PMID 26496021)
- [the compound co-treated with tributyltin] results in increased expression of ADAM9 mRNA (PMID 31129395)
- [the compound co-treated with Testosterone] results in increased expression of ADAMDEC1 mRNA (PMID 26496021)
- [the compound co-treated with tributyltin] results in decreased expression of ADAMTS2 mRNA (PMID 31129395)
- Sodium Selenite inhibits the reaction [the compound results in decreased expression of ADAMTS5 protein] (PMID 28285737)
- [the compound co-treated with bisphenol F co-treated with bisphenol S] results in decreased expression of ADAP1 mRNA (PMID 36041667)
- [the compound co-treated with tributyltin] results in decreased expression of ADARB1 mRNA (PMID 31129395)
- [the compound co-treated with bisphenol F co-treated with bisphenol S] results in decreased expression of ADAT1 mRNA (PMID 36041667)
- [the compound co-treated with Testosterone] results in decreased expression of ADCY1 mRNA (PMID 26496021)
- [the compound co-treated with tributyltin] results in increased expression of ADCY2 mRNA (PMID 31129395)
- [the compound co-treated with tributyltin] results in increased expression of ADCY2 protein (PMID 31129395)
- [the compound co-treated with Genistein] results in increased methylation of ADCY5 gene (PMID 28505145)
- [the compound co-treated with bisphenol F co-treated with bisphenol S] results in increased expression of ADCY9 mRNA (PMID 36041667)
- [the compound co-treated with Estradiol] results in increased expression of ADCY9 mRNA (PMID 26496021)
- [the compound co-treated with tributyltin] results in decreased expression of ADCYAP1R1 mRNA (PMID 31129395)
- [the compound co-treated with bisphenol F co-treated with bisphenol S] results in decreased expression of ADD2 mRNA (PMID 36041667)
- [the compound co-treated with bisphenol F co-treated with bisphenol S] results in decreased expression of ADGRB2 mRNA (PMID 36041667)
- [the compound co-treated with Estradiol] results in increased expression of ADGRG7 mRNA (PMID 26496021)
- [the compound co-treated with bisphenol F co-treated with bisphenol S] results in decreased expression of ADGRL1 mRNA (PMID 36041667)
- [the compound co-treated with Estradiol] results in decreased expression of ADGRL1 mRNA (PMID 26496021)
- [the compound co-treated with bisphenol F co-treated with bisphenol S] results in increased expression of ADGRL3 mRNA (PMID 36041667)
- [the compound co-treated with Estradiol] results in decreased expression of ADH7 mRNA (PMID 26496021)
- [the compound co-treated with Testosterone] results in decreased expression of ADH7 mRNA (PMID 26496021)
- [the compound co-treated with Testosterone] results in increased expression of ADHFE1 mRNA (PMID 26496021)
- [the compound co-treated with bisphenol F co-treated with bisphenol S] results in decreased expression of ADIPOQ mRNA (PMID 36041667)
- [the compound co-treated with Testosterone] results in decreased expression of ADIPOQ mRNA (PMID 26496021)
- the compound promotes the reaction [Fructose results in decreased expression of ADIPOQ protein] (PMID 31661889)
- the compound results in decreased expression of and results in decreased secretion of ADIPOQ protein (PMID 32339907)
- Fructose promotes the reaction [the compound results in decreased expression of ADIPOQ protein] (PMID 31661889)
- Resveratrol inhibits the reaction [the compound results in decreased expression of ADIPOQ protein] (PMID 37570835)
- [the compound co-treated with Testosterone] results in increased expression of ADIPOR1 mRNA (PMID 26496021)
- [the compound co-treated with Estradiol] results in increased expression of ADISSP mRNA (PMID 26496021)
- [the compound co-treated with Testosterone] results in increased expression of ADISSP mRNA (PMID 26496021)
- [the compound co-treated with Estradiol] results in increased expression of ADORA2B mRNA (PMID 26496021)
- [the compound co-treated with bisphenol F co-treated with bisphenol S] results in increased expression of ADPRH mRNA (PMID 36041667)
- [the compound co-treated with Diethylhexyl Phthalate co-treated with Dibutyl Phthalate] affects the methylation of ADRA1A promoter (PMID 23359474)
- [the compound co-treated with bisphenol F co-treated with bisphenol S] results in decreased expression of ADRA1B mRNA (PMID 36041667)
- [the compound co-treated with bisphenol F co-treated with bisphenol S] results in increased expression of ADRA2C mRNA (PMID 36041667)
- [the compound co-treated with Genistein] results in increased methylation of AEBP1 gene (PMID 28505145)
- [the compound co-treated with Genistein] results in decreased methylation of AFF1 gene (PMID 28505145)
- [the compound co-treated with bisphenol F co-treated with bisphenol S] results in decreased expression of AFMID mRNA (PMID 36041667)

Compound: bisphenol A (MeSH C006780)
